Pathway: phosphatidylethanolamine biosynthesis
Organism: Chlorobium luteolum (strain DSM 273 / BCRC 81028 / 2530) (Pelodictyon luteolum)

Class: Phospholipid metabolism

Sub-pathway: phosphatidylethanolamine from CDP-diacylglycerol
Step 2 of 2: Phosphatidylserine decarboxylase proenzyme, gene psd (Plut_1610), UniProt Q3B2G7, EC 4.1.1.65
  a 1,2-diacyl-sn-glycero-3-phospho-L-serine + H(+) = a 1,2-diacyl-sn-glycero-3-phosphoethanolamine + CO2 [RHEA:20828]
  Cofactors: pyruvate
  Location: Cell membrane; Peripheral membrane protein
  Function: Catalyzes the formation of phosphatidylethanolamine (PtdEtn) from phosphatidylserine (PtdSer).
  Evidence for the pathway: by sequence model
